Reaction class: C1z-C5a:O7x-*:C1x+C8y+O7x-C1b+C8y+O5a; C7x-C5a:O7x+*-*+S2a:C1x+O6a-C1b+O5a; O7x-O5a:C7x-*:C1z-C5a; O7x-O6a:C1z-*:C7x-C6a
KEGG reaction class RC01922 (atom-type changes at the reaction centre, the different atoms and the matched atoms)

Substrate-product pairs
2-Succinylbenzoyl-CoA / Spirodilactone

Reactions
2-Succinylbenzoyl-CoA <=> Spirodilactone + CoA (R05455)
